EC 6.3.1.1: aspartate-ammonia ligase (BRENDA)
Reaction: ATP + L-aspartate + NH3 = AMP + diphosphate + L-asparagine
Class: Ligases > Forming carbon-nitrogen bonds > Acid—ammonia (or amine) ligases (amide synthases)
Synonyms: ammonia-dependent ASNS, ammonia-dependent asparagine synthetase, AS-A, AS-AR, AsnA, ASNS, Asparagine synthetase, Asparagine synthetase A, asparagine synthetase, ammonia-dependent, L-Asparagine synthetase, NH4+-dependent asparagine synthetase, Synthetase, asparagine, Tb927.6.1880, TbASNA
BRENDA pathways: aspartate and asparagine metabolism
KEGG pathways: Alanine, aspartate and glutamate metabolism; Biosynthesis of secondary metabolites; Cyanoamino acid metabolism
MetaCyc pathways: L-asparagine biosynthesis II

Protein:
- Moorella thermoautotrophica, Moorella thermoautotrophica JW 79/3, Lactiplantibacillus plantarum, Streptococcus equinus, Escherichia coli, Pyrococcus abyssi, Homo sapiens, Leishmania donovani, Leishmania donovani Bob [Bogdahn 1986, Meister 1974, Hinchman 1992, Sugiyama 1992, Boehlein 2001, Nakatsu 1998, Charron 2004, Seiffert 2004, Bellucci 2004, Richards 2006, Gjymishka 2008, Su 2008, Lorenzi 2008, Manhas 2014]
- Cys-free mutants Cys51Ala,Cys315Ala; Escherichia coli [Nakatsu 1996]
- K-12; overexpression of the fusion protein constructed of asparagine synthetase A structural gene is fused to the 3´end of the human carbonic anhydrase II structural gene; Escherichia coli [Meister 1974]
- lymphoblastic leukemia patients; Homo sapiens [Abbatiello 2008]
- strain DSM 571; Thermoanaerobacterium thermosaccharolyticum [Bogdahn 1986]
- the organism contains both enzymes EC 6.3.1.1. and EC 6.3.5.4: The gene asnA codes for ammonia-dependent asparagine synthetases, EC 6.3.1.1, and the gene asnB codes for Gln-dependent asparagine synthetase, EC 6.3.5.4; Klebsiella aerogenes [Reitzer 1982]
- asnS-like (Q9V228); Pyrococcus abyssi, Pyrococcus abyssi GE5 / CNCM I-1302 / DSM 25543 [Blaise 2011]
- Tb07.27M11.260;Tb927.7.1110 (Q57WT9); Trypanosoma brucei brucei, Trypanosoma brucei brucei 927/4 GUTat10.1 [Manhas 2014]

Natural substrates and products:
- importance of ASNS protein in the cellular mechanisms that confer drug resistance upon the leukemic cells; Homo sapiens [Abbatiello 2008]
- ATP + L-aspartate + NH3 -> AMP + diphosphate + L-asparagine; Escherichia coli, Homo sapiens, Leishmania donovani, Leishmania donovani Bob [Boehlein 2001, Nakatsu 1998, Gjymishka 2008, Lorenzi 2008, Manhas 2014]

Substrates and products:
- L-Asp-dependent ATP-diphosphate exchange in the absence of added NH4+; Escherichia coli [Meister 1974]
- no activity with glutamine; Lactiplantibacillus plantarum, Escherichia coli, Streptococcus equinus [Meister 1974]
- ATP + L-Asp + hydroxylamine -> AMP + diphosphate + Asn + beta-aspartyl hydroxamate; Escherichia coli [Meister 1974]
- ATP + L-Asp + hydroxylamine -> AMP + diphosphate + Asn + beta-aspartyl hydroxamate (hydroxylamine is more active than NH4+); Lactiplantibacillus plantarum, Streptococcus equinus [Meister 1974]
- ATP + L-Asp + NH4+ -> AMP + diphosphate + Asn; Thermoanaerobacterium thermosaccharolyticum, Moorella thermoautotrophica, Moorella thermoautotrophica JW 79/3, Streptococcus equinus, Escherichia coli, Klebsiella aerogenes [Bogdahn 1986, Meister 1974, Hinchman 1992, Nakatsu 1996, Reitzer 1982, Sugiyama 1992, Richards 2006]
- ATP + L-Asp + NH4+ -> AMP + diphosphate + Asn (no activity with ADP, CTP, UTP, or GTP); Escherichia coli [Meister 1974]
- ATP + L-Asp + NH4+ -> AMP + diphosphate + Asn (no activity with GTP); Lactiplantibacillus plantarum [Meister 1974]
- ATP + L-aspartate + glutamine -> ?; Leishmania donovani, Leishmania donovani Bob [Manhas 2014]

Cofactors:
- ATP; Homo sapiens, Leishmania donovani, Trypanosoma brucei brucei [Gjymishka 2008, Lorenzi 2008, Manhas 2014]

Metals and ions:
- Mg2+; Escherichia coli, Homo sapiens [Nakatsu 1998, Gjymishka 2008, Lorenzi 2008]
- Mg2+ (Km: 45 mM); Streptococcus equinus [Meister 1974]
- Mg2+ (required); Lactiplantibacillus plantarum, Escherichia coli, Streptococcus equinus, Trypanosoma brucei brucei [Meister 1974, Manhas 2014]
- Mn2+ (Km: 3.5 mM); Lactiplantibacillus plantarum [Meister 1974]
- Mn2+ (activates); Lactiplantibacillus plantarum [Meister 1974]
- Mn2+ (no activation); Escherichia coli, Streptococcus equinus [Meister 1974]

Activators (+):
- the unfolded protein response, UPR, pathway is comprised of three signaling cascades, mediated by the ER stress sensor proteins PERK, IRE1, and ATF6, and PERK is responsible for activation of the ASNS, while the IRE1/XBP1 and ATF6 branches of the UPR do not participate in the induction of ASNS transcription, overview; Homo sapiens [Gjymishka 2008]
- ASNS is induced by ATF4, amino acid deprivation, or ER stress, siRNA-mediated knockdown of CHOP further enhances the induction of ASNS by either amino acid deprivation or ER stress, overview; Homo sapiens [Su 2008]
- Phytohemagglutinin; Escherichia coli [Richards 2006]

Inhibitors (-):
- adenylated sulfoximine; Escherichia coli [Boehlein 2001]
- CHOP suppresses the induction of the endogenous ASNS gene and inhibits transcription from a reporter gene driven by the ASNS promoter following activation by ATF4 or amino acid deprivation. The inhibitory effect of CHOP on the ASNS gene is not observed when truncated proteins, encoding either the N- or C-terminal portion of the protein, are expressed, overview; Homo sapiens [Su 2008]
- diphosphate; Klebsiella aerogenes [Reitzer 1982]
- iodoacetamide; Escherichia coli [Meister 1974]
- L-Asp; Escherichia coli, Streptococcus equinus [Meister 1974]
- N-ethylmaleimide; Escherichia coli [Meister 1974]
- p-mercuribenzoate; Escherichia coli [Meister 1974]
- sulfoximine (poor inhibitor); Escherichia coli [Richards 2006]

Ki:
- 0.000067 mM for adenylated sulfoximine; Escherichia coli [Boehlein 2001]

KM:
- 0.27 mM for ATP; Escherichia coli [Nakatsu 1996]
- 0.6 mM for L-aspartate (at pH 7.8 and 37°C); Leishmania donovani [Manhas 2014]
- 0.91 mM for Asp; Klebsiella aerogenes [Reitzer 1982]
- 1.2 mM for L-aspartate (at pH 7.8 and 37°C); Leishmania donovani [Manhas 2014]
- 10.3 mM for glutamine (at pH 7.8 and 37°C); Leishmania donovani [Manhas 2014]
- 2 mM for ATP; Lactiplantibacillus plantarum [Meister 1974]
- 26 mM for L-Asp; Streptococcus equinus [Meister 1974]
- 4 mM for NH4+ (ATP); Streptococcus equinus [Meister 1974]
- 4.2 mM for L-Asp; Lactiplantibacillus plantarum [Meister 1974]
- 5.95 mM for NH3 (at pH 7.8 and 37°C); Leishmania donovani [Manhas 2014]

Function:
- evolution (existence of a very significant conservation in active site residues between TbASNA and Escherichia coli AsnA. Asparagine synthetase is an enzyme that catalyzes the synthesis of asparagine from aspartate using ATP as the energy source in the presence of a nitrogen donor. The nitrogen donor can be glutamine or ammonia. Two families of asparagine synthetases are known to date: One is asparagine synthetase A (AsnA), which utilizes nitrogen only from an ammonia source reported from prokaryotes as well as from archaea. The other family is asparagine synthetase B (AsnB) whose members are found in prokaryotes and eukaryotes. Members of the AsnB family preferentially utilize glutamine as the nitrogen source, although they are capable of utilizing both glutamine and ammonia. Although they are eukaryotes, Leishmania and Trypanosoma surprisingly possess both ASNA and ASNB); Trypanosoma brucei brucei [Manhas 2014]
- physiological function (the enzyme is essential for survival of the Leishmania parasite); Leishmania donovani [Manhas 2014]

Localisation:
- cytoplasm; Leishmania donovani [Manhas 2014]

Source tissue:
- DNA fingerprinting in ovarian cancer cell lines, overview; Homo sapiens [Lorenzi 2008]
- 222 cell; Homo sapiens [Lorenzi 2008]
- A-224 cell; Homo sapiens [Lorenzi 2008]
- A-2780 cell; Homo sapiens [Lorenzi 2008]
- A-364 cell; Homo sapiens [Lorenzi 2008]
- A-547 cell; Homo sapiens [Lorenzi 2008]
- AD-10 cell; Homo sapiens [Lorenzi 2008]
- CAOV-3 cell; Homo sapiens [Lorenzi 2008]
- HEK-293 cell; Homo sapiens [Su 2008]
- Hep-G2 cell; Homo sapiens [Gjymishka 2008]
- IGROV-1 cell (an NCI cell line); Homo sapiens [Lorenzi 2008]
- JURKAT cell (leukemia-derived camcer cell line); Homo sapiens [Abbatiello 2008]
- K-562 cell (leukemia-derived camcer cell line); Homo sapiens [Abbatiello 2008]
- kinetoplastid; Trypanosoma brucei brucei [Manhas 2014]
- leukemia cell (mass spectrometric quantification of asparagine synthetase in circulating leukemia cells from acute lymphoblastic leukemia patients, method development and optimization, overview); Homo sapiens [Abbatiello 2008]
- MOLT-4 cell (leukemia-derived camcer cell line); Homo sapiens [Abbatiello 2008]
- NALM-6 cell (leukemia-derived camcer cell line); Homo sapiens [Abbatiello 2008]
- ovarian cancer cell (enzyme expression analysis in 19 human ovarian cell lines, overview); Homo sapiens [Lorenzi 2008]
- ovarian cancer cell line (of the NCI-60 cell line panel); Homo sapiens [Lorenzi 2008]
- OVCAR-3 cell; Homo sapiens [Lorenzi 2008]
- OVCAR-4 cell (an NCI cell line); Homo sapiens [Lorenzi 2008]
- OVCAR-420 cell; Homo sapiens [Lorenzi 2008]
- OVCAR-429 cell; Homo sapiens [Lorenzi 2008]
- OVCAR-8 cell (an NCI cell line); Homo sapiens [Lorenzi 2008]
- OVCAR-8/ADR cell (an NCI cell line); Homo sapiens [Lorenzi 2008]
- promastigote; Leishmania donovani [Manhas 2014]
- RCH-ACV cell (leukemia-derived camcer cell line); Homo sapiens [Abbatiello 2008]
- REH cell (leukemia-derived camcer cell line); Homo sapiens [Abbatiello 2008]
- SKOV-3 cell (an NCI cell line); Homo sapiens [Lorenzi 2008]
- UCI-101 cell; Homo sapiens [Lorenzi 2008]

Variants:
- asparagine synthetase A structural gene is fused to the 3'-end of the human carbonic anhydrase II structural gene and overexpressed in Escherichia coli; Escherichia coli [Hinchman 1992]
- C315A (no change in activity, necessary to improve crystallization); Escherichia coli [Nakatsu 1998]
- C51A (no change in activity, necessary to improve crystallization); Escherichia coli [Nakatsu 1998]

Subunits:
- x * 40000, His6-tagged enzyme, SDS-PAGE; Leishmania donovani [Manhas 2014]
- x * 40000, calculated from amino acid sequence; Leishmania donovani [Manhas 2014]
- dimer (crystallization); Escherichia coli [Nakatsu 1998]
- dimer (two bands are found in denaturing gel filtration, MW 38000 and MW 42000); Klebsiella aerogenes [Reitzer 1982]

Molecular weight:
- 80000 Da (gel filtration); Klebsiella aerogenes [Reitzer 1982]
- 82000 Da (gel filtration); Escherichia coli [Meister 1974]

pH optimum:
- 6-6.5; Lactiplantibacillus plantarum [Meister 1974]
- 8-8.4; Escherichia coli [Meister 1974]

Temperature optimum:
- 38-42 °C; Lactiplantibacillus plantarum [Meister 1974]

pI:
- 5.4 (calculated from amino acid sequence); Leishmania donovani [Manhas 2014]

Stability:
- glycerol and 2-mercaptoethanol stabilize; Escherichia coli [Meister 1974]

Crystal structure:
- at 2.7 A resolution; Escherichia coli [Nakatsu 1996]
- crystal structure of native AsnA and complexed with L-asparagine and AMP at 2.5 A, 2.2 A and 2.2 A resolution, respectively; Escherichia coli [Nakatsu 1998]
- crystallized in two different conditions using the hanging-drop vapour-diffusion method. Crystals belonging to space group C2 with unit-cell parameters a = 103.6, b = 43.3, c = 121.5 A, beta = 112.6° and one dimer per asymmetric unit are obtained in the presence of 2-propanol and PEG 4000 at pH 5.6. Another crystal form is obtained in the presence of dioxan and belongs to the monoclinic space group P2(1), with unit-cell parameters a = 96.8, b = 103.9, c = 98.4 A, beta = 107.5° and two dimers per asymmetric unit. Two different native diffraction data sets are collected to 2.3 A and 3.0 A resolution using synchrotron radiation and cryocooling for crystals belonging to space groups C2 and P2(1), respectively; Pyrococcus abyssi [Charron 2004]
- purified recombinant His6-tagged apoenzyme, hanging drop vapor diffusion method, mixing of 0.001 ml of 73 mg/ml protein in 50 mM Tris-Cl, 200 mM NaCl, and 10 mM 2-mercaptoethanol, pH 7.5, with 0.001 ml of reservoir solution containing 0% w/v PEG 20000, 20% v/v PEG monomethyl ether 550, 0.03 M NPS (sodium nitrate, disodium hydrogen phosphate, ammonium sulfate), and 0.1 M MOPS/HEPES-Na, pH 7.5, 20°C, X-ray diffraction structure determination and analysis at 2.2 A resolution, modeling; Trypanosoma brucei brucei [Manhas 2014]
- sitting-drop vapor diffusion. The fold of this protein is similar to that of bacterial asparagine synthetase A and resembles the catalytic cores of aspartyl-tRNA synthetase and asparaginyl-tRNA synthetase; Pyrococcus abyssi [Blaise 2011]

Cloning:
- bacterial gene is placed under control of light-dependent promoters, and introduced by transformation into Lotus corniculatus plants. The asnA-expressing plants are characterized by premature flowering and reduced growth. Transformation with asnA also induces a significant reduction of photosynthesis when measured under saturated light and ambient CO2 conditions; Escherichia coli [Bellucci 2004]
- expressed in Escherichia coli BL21 cells; Leishmania donovani [Manhas 2014]
- expression analysis in HEK-293 cells in response to ATF4 or CHOP; Homo sapiens [Su 2008]
- expression of Escherichia coli asnA gene in Brassica napus could be of advantage at high N supply, but not at limiting N ´fertilizer supply Escherichia coli; Escherichia coli [Seiffert 2004]
- gene Tb927.6.1880, recombinant expression of N-terminally His6-tagged enzyme in Escherichia coli strain BL21; Trypanosoma brucei brucei [Manhas 2014]
- quantitative enzyme expression analysis in Hep-G2 cells in absence or presence of UPR blockers and activators, transcription factor recruitment to the ASNS promoter during the UPR, transcriptional activation of UPR target genes is mediated by three signaling cascades PERK/eIF2alpha/ATF4, ATF6, and IRE1/XBP1, UPR activation does not trigger increased recruitment of Mediator subunits to the ASNS promoter, the IRE1/XBP1 and ATF6 branches of the UPR do not participate in the induction of ASNS transcription, overview; Homo sapiens [Gjymishka 2008]
- the enzyme is obtained by means of a plasmid, pUNAd37, a derivative of pUC18 in Escherichia coli. The plasmid is constructed by optimizing a DNA sequence between the promoter and the ribosome binding region; Escherichia coli [Sugiyama 1992]

Purification:
- fusion protein constructed of asparagine synthetase A structural gene fused to the 3Β΄end of the human carbonic anhydrase II structural gene; Escherichia coli [Hinchman 1992]
- recombinant His6-tagged enzyme from Escherichia coli strain BL21 by nickel affinity chromatography to over 95% purity, followed by gel filtration; Trypanosoma brucei brucei [Manhas 2014]

Names used:
- ammonia-dependent ASNS; Escherichia coli [Richards 2006]
- ammonia-dependent asparagine synthetase; Escherichia coli [Nakatsu 1998]
- AS-A; Escherichia coli [Boehlein 2001, Richards 2006]
- AS-AR; Pyrococcus abyssi [Charron 2004]
- AsnA; Escherichia coli, Pyrococcus abyssi, Leishmania donovani, Trypanosoma brucei brucei [Nakatsu 1998, Blaise 2011, Manhas 2014]
- ASNS; Homo sapiens [Gjymishka 2008, Su 2008, Abbatiello 2008, Lorenzi 2008]
- Asparagine synthetase; Homo sapiens [Gjymishka 2008, Su 2008, Abbatiello 2008, Lorenzi 2008]
- Asparagine synthetase A; Escherichia coli, Pyrococcus abyssi, Leishmania donovani, Trypanosoma brucei brucei [Boehlein 2001, Charron 2004, Bellucci 2004, Blaise 2011, Manhas 2014]
- asparagine synthetase, ammonia-dependent; Escherichia coli [Richards 2006]
- Tb927.6.1880; Trypanosoma brucei brucei [Manhas 2014]
- TbASNA; Trypanosoma brucei brucei [Manhas 2014]

References:
[Bogdahn 1986] Bogdahn, M.; Kleiner, D. N2 fixation and NH4+ assimilation in the thermophilic anaerobes Clostridium thermosaccharolyticum and Clostridium thermoautotrophicum (1986), Arch. Microbiol., 144, 102-104.
[Meister 1974] Meister, A. Asparagine synthesis (1974), The Enzymes, 3rd Ed. (Boyer, P. D. , ed. ), 10, 561-580.
[Hinchman 1992] Hinchman, S.K.; Schuster, S.M. Overproduction, preparation of monoclonal antibodies and purification of E. coli asparagine synthetase A (1992), Protein Eng., 5, 279-283.
[Nakatsu 1996] Nakatsu, T.; Kato, H.; Oda, J. Crystallization and preliminary crystallographic study of asparagine synthetase from Escherichia coli (1996), Acta Crystallogr. Sect. D, 52, 604-606.
[Reitzer 1982] Reitzer, L.J.; Magasanik, B. Asparagine synthetases of Klebsiella aerogenes: properties and regulation of synthesis (1982), J. Bacteriol., 151, 1299-1313.
[Sugiyama 1992] Sugiyama, A.; Kato, H.; Nishioka, T.; Oda, J. Overexpression and purification of asparagine synthetase from Escherichia coli (1992), Biosci. Biotechnol. Biochem., 56, 376-379.
[Boehlein 2001] Boehlein, S.K.; Nakatsu, T.; Hiratake, J.; Thirumoorty, R.; Stewart, J.D.; Richards, N.G.J.; Schuster, S.M. Characterization of inhibitors acting at the synthetase site of Escherichia coli asparagine synthetase B (2001), Biochemistry, 40, 11168-11175.
[Nakatsu 1998] Nakatsu, T.; Kato, H.; Oda, J. Crystal structure of asparagine synthetase reveals a close evolutionary relationship to class II aminoacyl-tRNA synthetase (1998), Nat. Struct. Biol., 5, 15-19.
[Charron 2004] Charron, C.; Roy, H.; Blaise, M.; Giege, R.; Kern, D. Crystallization and preliminary X-ray diffraction data of an archaeal asparagine synthetase related to asparaginyl-tRNA synthetase (2004), Acta Crystallogr. Sect. D, 60, 767-769.
[Seiffert 2004] Seiffert, B.; Zhou, Z.; Wallbraun, M.; Lohaus, G.; Moellers, C. Expression of a bacterial asparagine synthetase gene in oilseed rape (Brassica napus) and its effect on traits related to nitrogen efficiency (2004), Physiol. Plant., 121, 656-665.
[Bellucci 2004] Bellucci, M.; Ederli, L.; De Marchis, F.; Pasqualini, S.; Arcioni, S. Transformation of Lotus corniculatus plants with Escherichia coli asparagine synthetase A: Effect on nitrogen assimilation and plant development (2004), Plant Cell Tissue Organ Cult., 78, 139-150.
[Richards 2006] Richards, N.G.; Kilberg, M.S. Asparagine synthetase chemotherapy (2006), Annu. Rev. Biochem., 75, 629-654.
[Gjymishka 2008] Gjymishka, A.; Su, N.; Kilberg, M.S. Transcriptional induction of the human asparagine synthetase gene during the unfolded protein response does not require the ATF6 and IRE1/XBP1 arms of the pathway (2008), Biochem. J., 417, 695-703.
[Su 2008] Su, N.; Kilberg, M.S. C/EBP homology protein (CHOP) interacts with activating transcription factor 4 (ATF4) and negatively regulates the stress-dependent induction of the asparagine synthetase gene (2008), J. Biol. Chem., 283, 35106-35117.
[Abbatiello 2008] Abbatiello, S.E.; Pan, Y.X.; Zhou, M.; Wayne, A.S.; Veenstra, T.D.; Hunger, S.P.; Kilberg, M.S.; Eyler, J.R.; Richards, N.G.; Conrads, T.P. Mass spectrometric quantification of asparagine synthetase in circulating leukemia cells from acute lymphoblastic leukemia patients (2008), J. Proteomics, 71, 61-70.
[Lorenzi 2008] Lorenzi, P.L.; Llamas, J.; Gunsior, M.; Ozbun, L.; Reinhold, W.C.; Varma, S.; Ji, H.; Kim, H.; Hutchinson, A.A.; Kohn, E.C.; Goldsmith, P.K.; Birrer, M.J.; Weinstein, J.N. Asparagine synthetase is a predictive biomarker of L-asparaginase activity in ovarian cancer cell lines (2008), Mol. Cancer Ther., 7, 3123-3128.
[Blaise 2011] Blaise, M.; Frechin, M.; Olieric, V.; Charron, C.; Sauter, C.; Lorber, B.; Roy, H.; Kern, D. Crystal structure of the archaeal asparagine synthetase: interrelation with aspartyl-tRNA and asparaginyl-tRNA synthetases (2011), J. Mol. Biol., 412, 437-452.
[Manhas 2014] Manhas, R.; Tripathi, P.; Khan, S.; Sethu Lakshmi, B.; Lal, S.K.; Gowri, V.S.; Sharma, A.; Madhubala, R. Identification and functional characterization of a novel bacterial type asparagine synthetase A a tRNA synthetase paralog from Leishmania donovani (2014), J. Biol. Chem., 289, 12096-12108 .